Proposed schematic diagram of LPS-induced ROS-mediated neuroinflammation, neurodegeneration, and memory deficits via dysregulation of the JNK/NFKB/Akt signaling pathway
Dietary Supplementation of the Antioxidant Curcumin Halts Systemic LPS-Induced Neuroinflammation-Associated Neurodegeneration and Memory/Synaptic Impairment via the JNK/NF-κB/Akt Signaling Pathway in Adult Rats. Muhammad Sohail Khan, et al. Oxid Med Cell Longev. 2019;2019:7860650. PMC6885271, Figure 5

Proposed schematic diagram of LPS-induced ROS-mediated neuroinflammation, neurodegeneration, and memory deficits via dysregulation of the JNK/NF-κB/Akt signaling pathway.

Possible Homo sapiens genes, matched automatically to the figure's text: GFAP, IL1B, GSK3B, SNAP25
